A biochemical reaction

Equation:
(R)-2-Methylmalate <=> 2-Methylmaleate + H2O

Compounds:
* H2O (C00001, H2O)
* 2-Methylmaleate (C02226, C5H6O4)
* (R)-2-Methylmalate (C02612, C5H8O5)

Substrate-product pairs:
* 2-Methylmaleate / (R)-2-Methylmalate (RC00976)

Pathways:
* Valine, leucine and isoleucine biosynthesis (map00290)
* C5-Branched dibasic acid metabolism (map00660)
* Metabolic pathways (map01100)
* 2-Oxocarboxylic acid metabolism (map01210)
* Biosynthesis of amino acids (map01230)

Modules:
* Isoleucine biosynthesis, pyruvate => 2-oxobutanoate (M00535)

The reaction described above: (R)-2-methylmalate hydro-lyase (2-methylmaleate-forming)
KEGG reaction R03896

Enzymes:
* (R)-2-methylmalate dehydratase (EC 4.2.1.35)

Orthologs:
* 3-isopropylmalate/(R)-2-methylmalate dehydratase large subunit (leuC, IPMI-L, K01703): Arabidopsis IIL1; E. coli leuC
* 3-isopropylmalate/(R)-2-methylmalate dehydratase small subunit (leuD, IPMI-S, K01704): Arabidopsis AT2G43090; E. coli leuD

Cross-references:
* RHEA: 22335
